Myh11 (MGI:MGI:102643)
Organism: Mus musculus
Type: Gene Ontology causal activity model

Annotated activities:
- Myh11 has cytoskeletal motor activity [mutant phenotype: PMID 10854329]
- Myh11 acts causally upstream of or within smooth muscle contraction [mutant phenotype: PMID 10854329]
- Myh11 acts causally upstream of or within smooth muscle contraction (occurs in detrusor muscle of bladder) [mutant phenotype: PMID 12562924]
Other statements:
- Myh11 (located in smooth muscle contractile fiber (part of detrusor muscle of bladder; part of smooth muscle cell)) [direct assay: PMID 11715025]
- Myh11 (located in stress fiber) [direct assay: PMID 8593698]
- Myh11 (part of muscle myosin complex (located in smooth muscle cell (part of detrusor muscle of bladder))) [direct assay: PMID 11715025]
- Myh11 (part of muscle myosin complex) [direct assay: PMID 10854329]
- Myh11 (part of myosin complex) [direct assay: PMID 8593698]